Pathway figure: Schematic drawing of 8 platform strategies used for the development of COVID-19 vaccines, and the pathway each one follows to induce T cell and B cell immune response
Paper: COVID-19 Vaccines: A Race Against Time in the Middle of Death and Devastation!. Mohammad S. Khuroo, et al. J Clin Exp Hepatol. 2020 Nov-Dec;10(6):610-621. PMC7286271, F1

Caption: Schematic drawing of 8 platform strategies used for the development of COVID-19 vaccines, and the pathway each one follows to induce T cell and B cell immune response. The strategies include live-attenuated vaccine (LA), inactivated vaccine (IA), DNA vaccine (DNA), RNA vaccine (RNA), viral vector replicating vaccine (VVR), viral vector nonreplicating (VVNR), virus-like particles (VLP), and subunit vaccine (Subunit). CV, coronavirus; APC, antigen processing cell.
